Pathway figure: Schematic representation of the ergosterol biosynthetic pathway in C
Paper: Two Clinical Isolates of Candida glabrata Exhibiting Reduced Sensitivity to Amphotericin B Both Harbor Mutations in ERG2. Claire M. Hull, et al. Antimicrob Agents Chemother. 2012 Dec;56(12):6417-6421. PMC3497184, F1
Text mining of the figure suggests these Homo sapiens genes: KCNH6, ERG, MSMO1

Caption: Schematic representation of the ergosterol biosynthetic pathway in C. glabrata. (A) Sterol intermediates (boxed with a single line) that accumulate due to perturbations in C8-isomerase (ERG2 protein) activity. (B) Sterol intermediates that accumulate following azole inhibition of sterol 14α-demethylase (ERG11 protein). The fungistatic sterol 14α-methylergosta-8,24(28)-dien-3β,6α-diol is highlighted (boxed with a double line). Broken arrows, multiple enzymatic steps; unbroken arrows, single enzymatic step. ERG3, ERG4, ERG5, ERG6, ERG25, ERG26, and ERG27 encode C5-desaturase, C24-reductase, C22-desaturase, C24-methyl transferase, C4-methyloxidase, C4-decarboxylase, and C3-ketoreductase, respectively.
